MNXR132739: pyruvate kinase

Reaction: CTP + pyruvate = CDP + phosphoenolpyruvate
Not balanced or not checked.
Compounds:
- CTP (MNXM1103718; chebi:37563), C9H12N3O14P3, charge -4, SMILES NC1=NC(=O)N([C@@H]2O[C@H](COP(=O)([O-])OP(=O)([O-])OP(=O)([O-])[O-])[C@@H](O)[C@H]2O)C=C1
- pyruvate (MNXM23; chebi:15361), C3H3O3, charge -1, SMILES CC(=O)C(=O)[O-]
- CDP (named as in the source reaction)
- phosphoenolpyruvate (MNXM73; chebi:58702), C3H2O6P, charge -3, SMILES C=C(OP(=O)([O-])[O-])C(=O)[O-]
EC numbers: 2.7.1.40 (pyruvate kinase)

The same reaction in each source database:
- SABIO-RK 55: Pyruvate + CTP = Phosphoenolpyruvate + CDP
